Psmb7: innate immunity interactions
Curated in InnateDB. Organism: Mus musculus.

Complex of 291 interactors (physical association; G3bp1 rna, Mug1 rna, Sepsecs rna, Kif24 rna, Rtn3 rna, Tmem210 rna, Bpifb5 rna, Bcas1 rna, Mamld1 rna, 4933411K16Rik rna, Mfge8 rna, Tead3 rna, Cope rna, P4htm rna, Dnttip1 rna, Rab11fip2 rna, Dnajc10 rna, Src rna, Fbxo28 rna, Fstl4 rna, Mrpl15 rna, Zc3h10 rna, Mob3b rna, Mt4 rna, Bdkrb1 rna, Hmox1 rna, 6030452D12Rik rna, Ubr3 rna, Ikbke rna, Ctnna1 rna, Dcaf7 rna, Kndc1 rna, Camk1g rna, Dcaf5 rna, Hira rna, Ranbp2 rna, Kpnb1 rna, Mink1 rna, BC025446 rna, 1700019G17Rik rna, Ddx17 rna, Taar9 rna, Pgf rna, Mapk8ip2 rna, Rps2 rna, Slc25a4 rna, Chid1 rna, Slc25a1 rna, Pycrl rna, Tmprss3 rna, Gm6460 rna, Draxin rna, Tnxb rna, Fus rna, Rangap1 rna, Stk17b rna, Gtpbp6 rna, Fgfr4 rna, Miox rna, 2310061C15Rik rna, Tnrc6c rna, Nlrc5 rna, Epn1 rna, Dlst rna, Neu1 rna, Asb13 rna, Rere rna, Luc7l2 rna, Srsf1 rna, Ccnc rna, Ebf4 rna, Chd4 rna, Mknk2 rna, Hadh rna, Scarf2 rna, 2310036O22Rik rna, Acsf2 rna, Cxcr4 rna, Ddi2 rna, Mtch2 rna, Zfp692 rna, Ifngr2 rna, March6 rna, Rundc3a rna, Snhg3 rna, Kpna2 rna, Sox15 rna, BC005537 rna, Hdac10 rna, Pcsk7 rna, Npm3 rna, Pfkl rna, Gabarap rna, Serpina10 rna, Ddx51 rna, Sdk2 rna, Csnk1g2 rna, Pi4ka rna, Rnf115 rna, Sumo3 rna, Gnpat rna, Masp2 rna, Tbrg4 rna, Vamp2 rna, Sdf2l1 rna, Alg9 rna, Cth rna, Parvg rna, Tssk5 rna, Sh3rf1 rna, Zranb2 rna, Sec24c rna, Recql5 rna, Psmd6 rna, Parl rna, Rsl24d1 rna, Rnf5 rna, Mdn1 rna, Rab4b rna, Rexo1 rna, Thumpd3 rna, Atp13a2 rna, Pou2af1 rna, Timm23 rna, Chd3 rna, Tmbim6 rna, Ifrd2 rna, Srsf5 rna, Gnas rna, Smg5 rna, Hnrnpab rna, Mal rna, Pex19 rna, Srpr rna, Rnf4 rna, Olfr1163 rna, Traf2 rna, Bap1 rna, Aspa rna, Shisa5 rna, Acaca rna, Ddx50 rna, Olfr684 rna, Rbx1 rna, Coq6 rna, Dtnb rna, Eif4g1 rna, Morc2a rna, Opn5 rna, Anapc2 rna, Lrrc33 rna, Rabggtb rna, Pdia6 rna, Tcf3 rna, Glt8d1 rna, Wdr61 rna, Inhbb rna, Adnp2 rna, Ilf3 rna, Ubp1 rna, Ranbp3 rna, R3hdm1 rna, Mcm7 rna, Xrn2 rna, Hiat1 rna, Mcm4 rna, Pa2g4 rna, P2rx4 rna, Dand5 rna, Slc29a1 rna, Elovl1 rna, Ccna2 rna, Rbm38 rna, Dtymk rna, Appbp2 rna, ORF61 rna, Mef2d rna, Mkrn1 rna, Tkt rna, Ddx49 rna, Dgkz rna, Amy1 rna, Nat10 rna, Ankzf1 rna, Cabin1 rna, Ptp4a2 rna, Lactb2 rna, Pml rna, Imp3 rna, Polr2d rna, Bst2 rna, Emd rna, 2010204K13Rik rna, D4Wsu53e rna, Lrrc71 rna, Rcl1 rna, Arhgap23 rna, Ahcy rna, Bhlhe40 rna, Cyb5r1 rna, Bag3 rna, Ivns1abp rna, Lphn1 rna, Ak2 rna, Spcs3 rna, Tug1 rna, Nedd8 rna, B4galt1 rna, Pitpnm2 rna, 2410001C21Rik rna, Actc1 rna, Rasal1 rna, Rnf123 rna, TDPOZ1 rna, 1300001I01Rik rna, Xrcc6bp1 rna, Rer1 rna, Cyb5b rna, Pcnp rna, Stmn1 rna, Nup62 rna, Gna11 rna, Ncapd2 rna, Dpp7 rna, Vipas39 rna, Arfgap1 rna, Cd72 rna, Mll2 rna, Klhdc2 rna, Mll3 rna, Rmnd1 rna, 2810008D09Rik rna, Wdr77 rna, Slc35c2 rna, Tlk2 rna, Pdcd6 rna, Irf3 rna, Rgl2 rna, Rrnad1 rna, Clk1 rna, BC005624 rna, Zcchc17 rna, Fermt3 rna, Dync1li1 rna, Ing4 rna, Ace rna, Mettl22 rna, Tef rna, Dnaja3 rna, Pafah1b3 rna, Pdcd11 rna, Atp2a1 rna, Sall1 rna, Ctsa rna, Atg4d rna, Rbm6 rna, Slc25a12 rna, Psmb7 rna, Dctn2 rna, Ino80 rna, Chtop rna, Fbxl3 rna, Bmi1 rna, Csnk1d rna, Arl1 rna, Clcn4-2 rna, Tuba3a rna, Oxct1 rna, Trim25 rna, Tbc1d23 rna, Pnp rna, Mbtd1 rna, Trim11 rna, Akt3 rna, Kif1c rna, Prpsap1 rna, Smap2 rna, Larp1 rna, Olfr456 rna, Supt4h1 rna, Spata2 rna, Uhrf1bp1l rna, Sae1 rna). rna immunoprecipitation, B cell, spleen, PMID 23553835